Curated chemical-gene interactions, Comparative Toxicogenomics Database
Organism: Bos taurus

The compound results in increased activity of protein:
- SULT1A1 (PMID 8890738)

Compound: 2-naphthol (MeSH C028405)
